anthraniloyl-CoA:malonyl-CoA anthraniloyltransferase
KEGG reaction R11586

Equation:
Anthraniloyl-CoA + L-Cysteinyl-protein <=> S-Anthraniloyl-L-cysteinyl-protein + CoA

Compounds:
- CoA (C00010, C21H36N7O16P3S)
- Anthraniloyl-CoA (C02247, C28H41N8O17P3S)
- L-Cysteinyl-protein (C21487, C3H6NOS2R)
- S-Anthraniloyl-L-cysteinyl-protein (C21488, C10H11N2O2SR)

Pathways:
- Phenazine biosynthesis (map00405)
- Biosynthesis of secondary metabolites (map01110)

Enzymes:
- anthraniloyl-CoA anthraniloyltransferase (EC 2.3.1.262)

Orthologs:
- anthraniloyl-CoA anthraniloyltransferase (pqsD, K18003)

Comment:
- the first step of two-step reaction (see R11588, R11586+R11589)

Cross-references:
- RHEA: 50479
